Schematic mechanisms by which Wnt agonist 1 (Wnta1) regulates atrial atrial natriuretic peptide (ANP) secretion and mechanical dynamics
The WNT/Ca2+ pathway promotes atrial natriuretic peptide secretion by activating protein kinase C/transforming growth factor-β activated kinase 1/activating transcription factor 2 signaling in isolated beating rat atria. Zhi-yu Li, et al. Korean J Physiol Pharmacol. 2022 Nov 1;26(6):469-478. PMC9614394, F11

PLC, phospholipase C; PKC, protein kinase C; TAB1, TAK1 banding 1; TCF, T cell factor; LEF1, lymphoid enhancer factor 1.

Candidate Homo sapiens genes, from OCR of the figure and alias matching: TAB1, ATF2, LEF1, TCF3, TCF4
